# Diazoxide choline (USAN)
KEGG drug D12987
Also called: Vykat xr (TN)

Properties
Formula: C8H6ClN2O2S. C5H14NO
Exact mass: 333.0914
Mol weight: 333.84

Efficacy
Antineoplastic

Diseases
Prader-Willi syndrome

Targets
ABCC8(SUR1)/KCNJ11(KIR6.2)

Pathways of the targets
Insulin secretion (hsa04911)

Metabolism
Enzyme: CYP1A2

Class
Metabolizing enzyme substrate
DG01892  CYP1A2 substrate

Classification
USP drug classification > Genetic, Enzyme, or Protein Disorder: Replacement, Modifiers, Treatment > Diazoxide choline
Drug groups > Metabolizing enzyme substrate > DG01892  CYP1A2 substrate > DG03325  Diazoxide
Target-based classification of drugs > Transporters > ABC transporters > ABCC subfamily > ABCC8(SUR1)/KCNJ11(KIR6.2)
Drug metabolizing enzymes and transporters [br08309.html] > Drug metabolizing enzymes

Comment
Chemical structure group: DG03325
Product (DG03325): D00294<JP/US> D12987<US>

Cross-references
CAS: 1098065-76-9
PubChem: 504099503
